A KEGG ortholog group

[Pathways]
* MAPK signaling pathway - plant (map04016)

[Functional classification]
* KEGG Orthology (KO) > Brite Hierarchies > Protein families: metabolism > Protein kinases
* Enzymes > 2. Transferases > 2.7  Transferring phosphorus-containing groups > 2.7.11  Protein-serine/threonine kinases > 2.7.11.1  non-specific serine/threonine protein kinase
* Protein kinases > Serine/threonine kinases: AGC group > Other

Name of this ortholog: serine/threonine-protein kinase OXI1
KEGG ortholog K20714
Symbol: OXI1
EC: 2.7.11.1

[Genes in model organisms]
* Arabidopsis thaliana (thale cress): AGC2-1, AT4G13000
* Oryza sativa japonica (Japanese rice): 4329907, 4336231

[References]
* Anthony RG et al. A protein kinase target of a PDK1 signalling pathway is involved in root hair growth in Arabidopsis. EMBO J 23:572-81 (2004) doi:10.1038/sj.emboj.7600068
* Rentel MC et al. OXI1 kinase is necessary for oxidative burst-mediated signalling in Arabidopsis. Nature 427:858-61 (2004) doi:10.1038/nature02353
